Prephenate biosynthesis in Mycobacterium tuberculosis (strain CDC 1551 / Oshkosh)

Class: Metabolic intermediate biosynthesis

Sub-pathway: prephenate from chorismate
Step 1 of 1: Intracellular chorismate mutase, gene MT0975, UniProt P9WIC0, EC 5.4.99.5
  chorismate = prephenate [RHEA:13897]
  Regulation: The formation of the complex with AroG activates the chorismate mutase activity.
  Location: Cytoplasm
  Function: Catalyzes the Claisen rearrangement of chorismate to prephenate. Probably involved in the aromatic amino acid biosynthesis.
  Evidence for the pathway: by similarity
Step 1 of 1: Secreted chorismate mutase, gene MT1933, UniProt P9WIB8, EC 5.4.99.5
  chorismate => prephenate [RHEA:13897]
  Location: Secreted
  Evidence for the pathway: by similarity
